Receptor activation by IFNA2 versus IFNB and signaling outcomes The model is based on reported in vitro parameters of binary and ternary complex assembly (see references in text) and on the present cell-based analyses
Receptor Density Is Key to the Alpha2/Beta Interferon Differential Activities . Ignacio Moraga, et al. Mol Cell Biol. 2009 Sep;29(17):4778-4787. PMC2725717, F9

Model of receptor activation by IFN-α2 versus IFN-β and signaling outcomes The model is based on reported in vitro parameters of binary and ternary complex assembly (see references in text) and on the present cell-based analyses. The left panel shows that a short-lived ternary complex composed of IFN-α2, IFNAR2 (gray), and IFNAR1 (black) is fully fit to activate the Jak/Stat pathway, induce ISG expression, block cells in S phase, and induce a low level of apoptosis. Under the condition of a nonlimiting receptor, the rapidly dissociating ternary complexes release IFN-α2, which serially engages unoccupied receptors. This will amplify Jak/Stat activation and downstream events, leading to increased apoptosis. In other terms, in this model, the effect of IFN-α2 is not proportional to the number of occupied receptors but to the number of IFN-receptor associations per unit of time. In opposition, as illustrated in the right panel, the slowly dissociating IFN-β forms a more stable ternary complex than IFN-α2, which translates in a single quantum of Jak/Stat activation. However, it is predicted that the stable IFN-β-receptor complexes activate additional proapoptotic signals which determine the more potent antigrowth effect of IFN-β measured in cells with low-density receptors. The model could accommodate other IFN subtypes, whose competence to form a tight ternary complex may vary.

Possible Homo sapiens genes, matched automatically to the figure's text: JAK2, STAT5B, TYK2, JAK1, STAT1, STAT4, STAT2, JAK3, STAT6, STAT3, STAT5A
